Target: NTMT1
Organism: Homo sapiens
Identifier: Q9BV86
Protein name: N-terminal Xaa-Pro-Lys N-methyltransferase 1

Regulation collected from pathway and interaction resources:
- MYC (Myc proto-oncogene protein) activates NTMT1 [SPIKE; PMID 17093053]
- Binding partners, no direction known: IKBKG [InnateDB, Lit-BM-17; PMID 20098747]; RCC1 [DIP, HINT; PMID 20668449, 26543161]

Intercellular roles and location: intracellular